MNXR143580: R06580

Reaction: (E)-4-coumaroyl alcohol (MNXM1368977) = (E)-caffeyl alcohol (MNXM739671)
Not balanced or not checked.
Compounds:
- (E)-4-coumaroyl alcohol (MNXM1368977; chebi:64555), C9H10O2, charge 0, SMILES OC/C=C/C1=CC=C(O)C=C1
- (E)-caffeyl alcohol (MNXM739671; chebi:31334), C9H10O3, charge 0, SMILES OC/C=C/C1=CC=C(O)C(O)=C1

The same reaction in each source database:
- KEGG R06580: 4-Coumaryl alcohol <=> Caffeyl alcohol
- ModelSEED rxn04434 (R06580): p-Coumaryl alcohol = Caffeyl alcohol
